Category: BMP
Organism: Homo sapiens
Source: CellChatDB complex, pathway

Members (20):
BAMBI, BMP15, BMP2, BMP3, BMP4, BMP5, BMP6, BMP7, BMP8A, BMP8B, CHRD, GDF5, GDF6, GDF7, GREM1, GREM2, LEFTY1, LEFTY2, NBL1, NOG